Organism: Homo sapiens
Source: DisGeNet, disease

Members (6):
COLEC11, IKBKG, KRT14, MASP1, MITF, MPV17

Category: Incontinentia Pigmenti Achromians